Complex: p47-Vcp complex
Species: Rattus norvegicus
Database: CORUM
Description: p47 is a cofactor for p97-mediated membrane fusion(one trimer of p47 per hexamer of p97).
Synonyms: p47-p97 complex
Functions: vesicle fusion; Golgi organization; cytoplasm; Golgi apparatus
Cell line: liver
Purification: molecular sieving
Reference: PMID 9214505

Subunits (2):
- Nsfl1c (NSFL1 cofactor): NSFL1 cofactor p47
- Vcp (valosin-containing protein): Transitional endoplasmic reticulum ATPase
